A KEGG ortholog group

This ortholog is killer cell lectin-like receptor subfamily G member 2.
KEGG ortholog K27937
Symbol: KLRG2, CLEC15B

## Genes in model organisms
* Homo sapiens (human): KLRG2
